EC 2.7.7.7: DNA-directed DNA polymerase (BRENDA) (part 1 of 26)
Reaction: a 2'-deoxyribonucleoside 5'-triphosphate + DNAn = diphosphate + DNAn+1
Class: Transferases > Transferring phosphorus-containing groups > Nucleotidyltransferases
Synonyms: 3'5'-exonuclease, ABO4/POL2a/TIL1, Afu polymerase, B-family replicative DNA polymerase, beta type DNA polymerase, Bst DNA polymerase, CpDNApolI, DBH, Dbh DNA polymerase, Dbh polymerase, ddNTP-sensitive DNA polymerase, deoxynucleate polymerase, deoxyribonucleate nucleotidyltransferase, deoxyribonucleic acid duplicase, deoxyribonucleic acid polymerase, deoxyribonucleic duplicase, deoxyribonucleic polymerase, deoxyribonucleic polymerase I, DinB DNA polymerase, DinB homologue, Dmpol zeta, DNA deoxynucleotidyltransferase, DNA duplicase, DNA nucleotidyltransferase, DNA nucleotidyltransferase (DNA-directed), DNA pol, DNA pol B1, DNA Pol lambda, DNA pol NI, DNA pol Y1, DNA polmerase beta, DNA polymerase, DNA polymerase 1, DNA polymerase 2, DNA polymerase 4, DNA polymerase A, DNA polymerase alpha, DNA polymerase B, DNA polymerase B1, DNA polymerase B2, DNA polymerase B3, DNA polymerase beta, DNA polymerase D, DNA polymerase Dbh, DNA polymerase delta, DNA polymerase Dpo4, DNA polymerase epsilon, DNA polymerase eta, DNA polymerase gamma, DNA polymerase I, DNA polymerase II, DNA polymerase III, DNA polymerase III epsilon subunit, DNA polymerase iota, DNA polymerase IV, DNA polymerase kappa, DNA polymerase lambda, DNA polymerase mu, DNA polymerase ny, DNA polymerase pyrococcus kodakaraensis, DNA polymerase theta, DNA polymerase V, DNA polymerase X, DNA polymerase zeta, DNA polymerases B, DNA polymerases D, DNA primase-polymerase, DNA replicase, DNA replication polymerase, DNA-dependent DNA polymerase, DP1Pho, DP2Pho, Dpo1, Dpo2, Dpo3, Dpo4, Dpo4-like enzyme, duplicase, error-prone DNA polymerase, error-prone DNA polymerase X, family B-type DNA polymerase, HSV 1 POL, Igni_0062, K4 polymerase, K4pol, K4PolI, kDNA replication protein, KF(exo-), KF-, Klenow fragment, Klenow-like DNA polymerase I, lesion-bypass DNA polymerase, M1 DNA polymerase, M1pol, MacDinB-1, MA_4027, Miranda pol beta protein, mitochondrial DNA polymerase, Mka polB, More, MsDpo4, mtDNA polymerase NI, mtDNA replicase, Neq DNA polymerase, non-replicative DNA polymerase III, nucleotidyltransferase, deoxyribonucleate, OsPOLP1, PabPol D, PabpolB, PabpolD, Pfu, Pfu Pol, Pfu-POl, PH0121, PH0123, phi29 DNA polymerase, phi29 DNApol, PhoPolD, Pol, pol alpha, Pol B, Pol B1, pol beta, Pol BI, pol delta, pol E, POl epsilon, Pol eta, Pol gamma, Pol I, Pol II, pol III, pol iota, Pol IV, pol kappa, pol kappaDELTAC, Pol lambda, Pol mu, pol NI, Pol ny, Pol theta, Pol V, pol Vent (exo-), Pol X, Pol zeta, Pol-beta, POL1, Pol2, POL2a, Pol3, Pol31, PolB, POlB1, polbeta, polD, POLD4, Poldelta, POLdelta1, PolDPho, Poleta, POLG, PolH, polI, POLIB, POLIC, POLID, poliota, Polkappa, PolX, PolY, poly iota, polymerase alpha catalytic subunit A, polymerase III, pORF30, Pwo DNA polymerase, R2 polymerase, R2 reverse transcriptase, R2-RT, RB69 DdDp, Rec1, repair polymerase, replicative DNA polymerase, reverse transcriptase, RKOD DNA polymerase, Rv1537, Rv3056, Saci_0554, sequenase, Sso, Sso DNA pol B1, Sso DNA pol Y1, Sso DNA polymerase Y1, Sso DNApol, Sso pol B1, SSO0552, SSO2448, SsoDpo1, SsoPolB1, SsoPolY, Szi DNA polymerase, T4 DNA polymerase, T7 DNA polymerase, Taq DNA polymerase, Taq Pol I, Taq polymerase, Tca DNA polymerase, translesion DNA polymerase, translesion DNA synthesis polymerase, translesion polymerase Dpo4, UL30/UL42, UmuD'2C, UmuD'2C-RecA-ATP, X family DANN polymerase, Y-family DNA polymerase eta

Protein in Saccharolobus solfataricus: studied in [Pisani 1998, De Felice 2007, Wang 2007, Eoff 2007a, DeCarlo 2008, Wang 2008b, Fiala 2008, Brown 2008, Yang 2010, Eoff 2009b, Zhang 2009c, Brown 2009, Sherrer 2010, Christov 2010, Zhang 2010a, Rella 1990, Cramer 2005, Zhang 2009d, Zhang 2010b, Wang 2006b, Maxwell 2013, Pisani 1996, Zuo 2011, Elie 1988, Ma 2010]; studied in [Gowda 2012, Sherrer 2012a, Walsh 2013, Shimizu 2003, Asami 2006, Pisani 1994, Gruz 2001, Potapova 2002, Fiala 2007b, Zhang 2009f, Bauer 2013, Sherrer 2012b, Valenti 2009, Lu 2010, Xu 2009, Zhang 2009g, Xing 2014, Sholder 2014]; dbh (Q97W02) [Xu 2008, Wang 2008a, Broyde 2008, Zhang 2009b, Eoff 2009a, Irimia 2010, Fiala 2004a, Irimia 2006, Zang 2006a, Banerjee 2012, Banerjee 2011, Kokoska 2003, Zang 2005, Zang 2006b, Eoff 2007b, Eoff 2007c, Irimia 2007, Zhang 2009e, Zhang 2006, Wang 2006a, Maxwell 2012, Fiala 2004b, Ketkar 2012, Espinoza-Herrera 2013, Ling 2001]; dbh (Q97W02) [Stover 2006, Christov 2009, Lim 2012, Cho 2013, Shanmugam 2013, Stornetta 2013, Wong 2010, Wu 2011, Kokoska 2002, Boudsocq 2004, Perlow-Poehnelt 2007, Fiala 2007a, Beckman 2008, Sherrer 2009, Fiala 2007c, Kirouac 2011, Xing 2008, Trincao 2004, Brenlla 2014, Johnson 2005, Raper 2016, An 2020]; dpo3 (P95979) [Bauer 2012]; dbh (P96022) [Zhou 2001, Silvian 2001, Boudsocq 2001, DeLucia 2003]; dpo1 (P26811) [Pisani 1992, Savino 2004, Nastopoulos 1998, Mikheikin 2009]; dpo1 (P26811), dbh (Q97W02) [Lin 2012, Xu 2015]; dpo1 (P26811), dpo3 (P95979), dpo2 (Q07635), dbh (Q97W02) [Choi 2011]
Reaction and mechanism in Saccharolobus solfataricus: a 2'-deoxyribonucleoside 5'-triphosphate + DNAn = diphosphate + DNAn+1 (mechanism) [Pisani 1998]; a 2'-deoxyribonucleoside 5'-triphosphate + DNAn = diphosphate + DNAn+1 (modelling and simulation of the reaction mechanism, detailed overview) [Xu 2008]; a 2'-deoxyribonucleoside 5'-triphosphate + DNAn = diphosphate + DNAn+1 (nucleotidyl-transfer reaction mechanism, intermediate structures and energy profiles, overview) [Wang 2008b]; a 2'-deoxyribonucleoside 5'-triphosphate + DNAn = diphosphate + DNAn+1 (reaction mechanism) [Fiala 2008]; a 2'-deoxyribonucleoside 5'-triphosphate + DNAn = diphosphate + DNAn+1 (reaction and kinetic mechanism, overview) [Brown 2008]
Natural substrates and products in Saccharolobus solfataricus: deoxynucleoside triphosphate + DNAn -> diphosphate + DNAn+1 [Pisani 1998, Xu 2008, Wang 2008a, Fiala 2008, Brown 2008, Eoff 2009a, Eoff 2009b, Christov 2010, Zang 2006b, Eoff 2007c, Zhang 2009e, Zhang 2006, Maxwell 2013, Potapova 2002, Beckman 2008, Sherrer 2012b, Xu 2015]; the widely used anticancer drug, cis-diamminedichloroplatinum(II), i.e. cisplatin, reacts with adjacent purine bases in DNA to form predominantly cis-[Pt(NH3)2(d(GpG)-N7(1),-N7(2))] intrastrand cross-links, DNA polymerase IV is able to perform translesion synthesis in the presence of DNA-distorting damage such as cisplatin-DNA adducts, overview [Brown 2008]; deoxynucleoside triphosphate + DNAn -> diphosphate + DNAn+1 (two representative types of lesions: (i) 7,8-dihydro-8-oxoguanine, a small, highly prevalent lesion caused by oxidative damage; and (ii) bulky lesions derived from the environmental pre-carcinogen benzo[a]pyrene. The diol epoxide (+)-(7R,8S,9S,10R)-7,8-dihydroxy-9,10-epoxy-7,8,9,10-tetrahydrobenzo[ a]pyrene reacts largely, but not exclusively, with the exocyclic amino group of guanine to produce the major 10S (+) trans-anti-BP-N2-dG adduct, that is bypassed by Dpo4) [Broyde 2008]; replication cycle of Dpo4, and induced fit and translocation mechanisms, overview [Broyde 2008]; deoxynucleoside triphosphate + DNAn -> diphosphate + DNAn+1 (the enzyme bypasses DNA adducts pyrrolo-deoxycytosine, dP, N6-furfuryl-deoxyadenosine, and 1,N6-ethenodeoxyadenosine in a process known as translesion synthesis) [Walsh 2013]; deoxynucleoside triphosphate + DNAn -> diphosphate + DNAn+1 (the Y-family DNA polymerases promote mutagenesis through the erroneous incorporation of oxidized dNTPs during DNA synthesis 2-OH-dATP is predominantly incorporated opposite guanine and thymine) [Shimizu 2003]; deoxynucleoside triphosphate + DNAn -> diphosphate + DNAn+1 (the Y-family DNA polymerases promote mutagenesis through the erroneous incorporation of oxidized dNTPs during DNA synthesis. 2-OH-dATP is predominantly incorporated opposite guanine and thymine) [Shimizu 2003]; deoxynucleoside triphosphate + DNAn -> diphosphate + DNAn+1 (deamination of cytosine to uracil is a hydrolytic reaction that is greatly accelerated at high temperatures. The resulting uracil pairs with adenine during DNA replication, thereby inducing G:C to A:T transitions in the progeny. B-family DNA polymerases from hyperthermophilic archaea recognize the presence of uracil in DNA and stall DNA synthesis. Although PolB1 per se specifically binds to uracil-containing single-stranded DNA, the binding efficiency is substantially enhanced by the initiation of DNA synthesis. The generation of ds DNA is significantly inhibited, however, by the presence of template uracil. Pol B1 more efficiently recognizes uracil in DNA during DNA synthesis rather than during random diffusion in solution. Single molecules of Pol B1 bind to template uracil and stall DNA synthesis) [Asami 2006]
Substrates and products in Saccharolobus solfataricus: deoxynucleoside triphosphate + DNAn -> diphosphate + DNAn+1 (exonuclease 3'--5' activity) [Pisani 1998]; deoxynucleoside triphosphate + DNAn -> diphosphate + DNAn+1 (Sso DNA pol B1 recognizes the presence of uracil and hypoxanthine in the template strand and stalls synthesis 34 bases upstream of this lesion (read-ahead function). Sso DNA pol Y1 is able to synthesize across these and other lesions on the template strand. Sso DNA pol B1 physically interacts with DNA pol Y1. The region of DNA pol B1 responsible for this interaction has been mapped in the central portion of the polypeptide chain (from the amino acid residue 482 to 617)) [De Felice 2007]; deoxynucleoside triphosphate + DNAn -> diphosphate + DNAn+1 (with template guanine and Watson-Crick paired dCTP as the nascent base pair. Water-mediated and substrate-assisted mechanism: the initial proton transfer to the R-phosphate of the substrate via a bridging crystal water molecule is the rate-limiting step, the nucleotidyl-transfer step is associative with a metastable pentacovalent phosphorane intermediate, and the diphosphate leaving is facilitated by a highly coordinated proton relay mechanism through mediation of water which neutralizes the evolving negative charge. The conserved carboxylates, which retain their liganding to the two Mg2+ ions during the reaction process, are found to be essential in stabilizing transition states. This water-mediated and substrate-assisted mechanism takes specific advantage of the unique structural features of this low-fidelity lesion-bypass Y-family polymerase, which has a more spacious and solvent-exposed active site than replicative and repair polymerases) [Wang 2007]; lesion-bypass DNA polymerase [Wang 2007]; deoxynucleoside triphosphate + DNAn -> diphosphate + DNAn+1 (nucleotide selectivity opposite a benzo[a]pyrene-derived N2-dG adduct in DNA polymerase IV, 5'-slippage mechanism: the dATP can be inserted opposite the T on the 5' side of the adduct G1*, in which the unadducted G2, rather than G1*, is skipped, to produce a -1 deletion, molecular modeling and dynamics simulations, overview) [Xu 2008]; significant preferential dATP insertion, dATP can be misincorporated opposite the benzo[a]pyrene-derived N2-dG adduct, standing-start single-nucleotide insertion assays, overview [Xu 2008]; deoxynucleoside triphosphate + DNAn -> diphosphate + DNAn+1 (mechanism of purine-purine mispair formation, substrate specificity and binding structure, the kpol/Kd dNTP values for the insertion of dATP and dGTP opposite 7-deazaadenine and 7-deazaguanine are decreased over 10fold with respect to those of the unmodified nucleotides during formation of purine-purine mispairs. In addition, the rate of incorporation of 1-deaza-dATP opposite guanine is decreased 5fold. Dpo4 holds the incoming dNTP in the normal anti conformation while allowing the template nucleotide to change conformations to allow reaction to occur. This result may be functionally relevant in the replication of damaged DNA in that the polymerase may allow the template to adopt multiple configurations, overview) [DeCarlo 2008]

References:
[Pisani 1998] Pisani, F.M.; De Felice, M.; Manco, G.; Rossi, M. Domain organization and biochemical features of Sulfolobus solfataricus DNA polymerase (1998), Extremophiles, 2, 171-177.
[De Felice 2007] De Felice, M.; Medagli, B.; Esposito, L.; De Falco, M.; Pucci, B.; Rossi, M.; Gruz, P.; Nohmi, T.; Pisani, F.M. Biochemical evidence of a physical interaction between Sulfolobus solfataricus B-family and Y-family DNA polymerases (2007), Extremophiles, 11, 277-282.
[Wang 2007] Wang, L.; Yu, X.; Hu, P.; Broyde, S.; Zhang, Y. A water-mediated and substrate-assisted catalytic mechanism for Sulfolobus solfataricus DNA polymerase IV (2007), J. Am. Chem. Soc., 129, 4731-4737.
[Eoff 2007a] Eoff, R.L.; Angel, K.C.; Egli, M.; Guengerich, F.P. Molecular basis of selectivity of nucleoside triphosphate incorporation opposite O6-benzylguanine by Sulfolobus solfataricus DNA polymerase Dpo4: steady-state and pre-steady-state kinetics and X-ray crystallography of correct and incorrect pairing (2007), J. Biol. Chem., 282, 13573-13584.
[Xu 2008] Xu, P.; Oum, L.; Geacintov, N.E.; Broyde, S. Nucleotide selectivity opposite a benzo[a]pyrene-derived N2-dG adduct in a Y-family DNA polymerase: a 5'-slippage mechanism (2008), Biochemistry, 47, 2701-2709.
[Wang 2008a] Wang, Y.; Musser, S.K.; Saleh, S.; Marnett, L.J.; Egli, M.; Stone, M.P. Insertion of dNTPs opposite the 1,N2-propanodeoxyguanosine adduct by Sulfolobus solfataricus P2 DNA polymerase IV (2008), Biochemistry, 47, 7322-7334.
[DeCarlo 2008] DeCarlo, L.; Gowda, A.S.; Suo, Z.; Spratt, T.E. Formation of purine-purine mispairs by Sulfolobus solfataricus DNA polymerase IV (2008), Biochemistry, 47, 8157-8164.
[Wang 2008b] Wang, Y.; Schlick, T. Quantum mechanics/molecular mechanics investigation of the chemical reaction in Dpo4 reveals water-dependent pathways and requirements for active site reorganization (2008), J. Am. Chem. Soc., 130, 13240-13250.
[Fiala 2008] Fiala, K.A.; Sherrer, S.M.; Brown, J.A.; Suo, Z. Mechanistic consequences of temperature on DNA polymerization catalyzed by a Y-family DNA polymerase (2008), Nucleic Acids Res., 36, 1990-2001.
[Brown 2008] Brown, J.A.; Newmister, S.A.; Fiala, K.A.; Suo, Z. Mechanism of double-base lesion bypass catalyzed by a Y-family DNA polymerase (2008), Nucleic Acids Res., 36, 3867-3878.
[Broyde 2008] Broyde, S.; Wang, L.; Rechkoblit, O.; Geacintov, N.E.; Patel, D.J. Lesion processing: high-fidelity versus lesion-bypass DNA polymerases (2008), Trends Biochem. Sci., 33, 209-219.
[Zhang 2009b] Zhang, H.; Eoff, R.L.; Kozekov, I.D.; Rizzo, C.J.; Egli, M.; Guengerich, F.P. Structure-function relationships in miscoding by Sulfolobus solfataricus DNA polymerase Dpo4: guanine N2,N2-dimethyl substitution produces inactive and miscoding polymerase complexes (2009), J. Biol. Chem., 284, 17687-17699.
[Eoff 2009a] Eoff, R.L.; Sanchez-Ponce, R.; Guengerich, F.P. Conformational changes during nucleotide selection by Sulfolobus solfataricus DNA polymerase Dpo4 (2009), J. Biol. Chem., 284, 21090-21099.
[Irimia 2010] Irimia, A.; Loukachevitch, L.V.; Eoff, R.L.; Guengerich, F.P.; Egli, M. Metal-ion dependence of the active-site conformation of the translesion DNA polymerase Dpo4 from Sulfolobus solfataricus (2010), Acta Crystallogr. Sect. F, 66, 1013-1018.
[Yang 2010] Yang, S.; Gong, H.; Zhang, L.; Liu, Y.; He, Z.G. Characterization of physical and functional interactions between eukaryote-like Orc1/Cdc6 proteins and Y-family DNA polymerase in the hyperthermophilic archaeon Sulfolobus solfataricus (2010), Biochem. Biophys. Res. Commun., 396, 755-762.
[Fiala 2004a] Fiala, K.A.; Suo, Z. Mechanism of DNA polymerization catalyzed by Sulfolobus solfataricus P2 DNA polymerase IV (2004), Biochemistry, 43, 2116-2125.
[Irimia 2006] Irimia, A.; Zang, H.; Loukachevitch, L.V.; Eoff, R.L.; Guengerich, F.P.; Egli, M. Calcium is a cofactor of polymerization but inhibits pyrophosphorolysis by the Sulfolobus solfataricus DNA polymerase Dpo4 (2006), Biochemistry, 45, 5949-5956.
[Eoff 2009b] Eoff, R.L.; Stafford, J.B.; Szekely, J.; Rizzo, C.J.; Egli, M.; Guengerich, F.P.; Marnett, L.J. Structural and functional analysis of Sulfolobus solfataricus Y-family DNA polymerase Dpo4-catalyzed bypass of the malondialdehyde-deoxyguanosine adduct (2009), Biochemistry, 48, 7079-7088.
[Zhang 2009c] Zhang, L.; Brown, J.A.; Newmister, S.A.; Suo, Z. Polymerization fidelity of a replicative DNA polymerase from the hyperthermophilic archaeon Sulfolobus solfataricus P2 (2009), Biochemistry, 48, 7492-7501.
[Brown 2009] Brown, J.A.; Suo, Z. Elucidating the kinetic mechanism of DNA polymerization catalyzed by Sulfolobus solfataricus P2 DNA polymerase B1 (2009), Biochemistry, 48, 7502-7511.
[Sherrer 2010] Sherrer, S.M.; Beyer, D.C.; Xia, C.X.; Fowler, J.D.; Suo, Z. Kinetic basis of sugar selection by a Y-family DNA polymerase from Sulfolobus solfataricus P2 (2010), Biochemistry, 49, 10179-10186.
[Bauer 2012] Bauer, R.J.; Begley, M.T.; Trakselis, M.A. Kinetics and fidelity of polymerization by DNA polymerase III from Sulfolobus solfataricus (2012), Biochemistry, 51, 1996-2007.
[Zang 2006a] Zang, H.; Chowdhury, G.; Angel, K.C.; Harris, T.M.; Guengerich, F.P. Translesion synthesis across polycyclic aromatic hydrocarbon diol epoxide adducts of deoxyadenosine by Sulfolobus solfataricus DNA polymerase Dpo4 (2006), Chem. Res. Toxicol., 19, 859-867.
[Christov 2010] Christov, P.P.; Petrova, K.V.; Shanmugam, G.; Kozekov, I.D.; Kozekova, A.; Guengerich, F.P.; Stone, M.P.; Rizzo, C.J. Comparison of the in vitro replication of the 7-(2-oxoheptyl)-1,N2-etheno-2-deoxyguanosine and 1,N2-etheno-2-deoxyguanosine lesions by Sulfolobus solfataricus P2 DNA polymerase IV (Dpo4) (2010), Chem. Res. Toxicol., 23, 1330-1341.
[Banerjee 2012] Banerjee, S.; Christov, P.P.; Kozekova, A.; Rizzo, C.J.; Egli, M.; Stone, M.P. Replication bypass of the trans-4-hydroxynonenal-derived (6S,8R,11S)-1,N(2)-deoxyguanosine DNA adduct by the Sulfolobus solfataricus DNA polymerase IV (2012), Chem. Res. Toxicol., 25, 422-435.
[Zhang 2010a] Zhang, L.; Lou, H.; Guo, L.; Zhan, Z.; Duan, Z.; Guo, X.; Huang, L. Accurate DNA synthesis by Sulfolobus solfataricus DNA polymerase B1 at high temperature (2010), Extremophiles, 14, 107-117.
[Rella 1990] Rella, R.; Raia, C.A.; Pisani, F.M.; DAuria, S.; Nucci, R.; Gambacorta, A.; De Rosa, M.; Rossi, M. Purification and properties of a thermophilic and thermostable DNA polymerase from the archaebacterium Sulfolobus solfataricus (1990), Ital. J. Biochem., 39, 83-99.
[Banerjee 2011] Banerjee, S.; Brown, K.L.; Egli, M.; Stone, M.P. Bypass of aflatoxin B1 adducts by the Sulfolobus solfataricus DNA polymerase IV (2011), J. Am. Chem. Soc., 133, 12556-12568.
[Kokoska 2003] Kokoska, R.J.; McCulloch, S.D.; Kunkel, T.A. The efficiency and specificity of apurinic/apyrimidinic site bypass by human DNA polymerase eta and Sulfolobus solfataricus Dpo4 (2003), J. Biol. Chem., 278, 50537-50545.
[Zang 2005] Zang, H.; Goodenough, A.K.; Choi, J.Y.; Irimia, A.; Loukachevitch, L.V.; Kozekov, I.D.; Angel, K.C.; Rizzo, C.J.; Egli, M.; Guengerich, F.P. DNA adduct bypass polymerization by Sulfolobus solfataricus DNA polymerase Dpo4: analysis and crystal structures of multiple base pair substitution and frameshift products with the adduct 1,N2-ethenoguanine (2005), J. Biol. Chem., 280, 29750-29764.
[Cramer 2005] Cramer, J.; Restle, T. Pre-steady-state kinetic characterization of the DinB homologue DNA polymerase of Sulfolobus solfataricus (2005), J. Biol. Chem., 280, 40552-40558.
[Zang 2006b] Zang, H.; Irimia, A.; Choi, J.Y.; Angel, K.C.; Loukachevitch, L.V.; Egli, M.; Guengerich, F.P. Efficient and high fidelity incorporation of dCTP opposite 7,8-dihydro-8-oxodeoxyguanosine by Sulfolobus solfataricus DNA polymerase Dpo4 (2006), J. Biol. Chem., 281, 2358-2372.
[Eoff 2007b] Eoff, R.L.; Irimia, A.; Egli, M.; Guengerich, F.P. Sulfolobus solfataricus DNA polymerase Dpo4 is partially inhibited by "wobble" pairing between O6-methylguanine and cytosine, but accurate bypass is preferred (2007), J. Biol. Chem., 282, 1456-1467.
[Eoff 2007c] Eoff, R.L.; Irimia, A.; Angel, K.C.; Egli, M.; Guengerich, F.P. Hydrogen bonding of 7,8-dihydro-8-oxodeoxyguanosine with a charged residue in the little finger domain determines miscoding events in Sulfolobus solfataricus DNA polymerase Dpo4 (2007), J. Biol. Chem., 282, 19831-19843.
[Irimia 2007] Irimia, A.; Eoff, R.L.; Pallan, P.S.; Guengerich, F.P.; Egli, M. Structure and activity of Y-class DNA polymerase DPO4 from Sulfolobus solfataricus with templates containing the hydrophobic thymine analog 2,4-difluorotoluene (2007), J. Biol. Chem., 282, 36421-36433.
[Zhang 2009d] Zhang, H.; Beckman, J.W.; Guengerich, F.P. Frameshift deletion by Sulfolobus solfataricus P2 DNA polymerase Dpo4 T239W is selective for purines and involves normal conformational change followed by slow phosphodiester bond formation (2009), J. Biol. Chem., 284, 35144-35153.
[Zhang 2009e] Zhang, H.; Eoff, R.L.; Kozekov, I.D.; Rizzo, C.J.; Egli, M.; Guengerich, F.P. Versatility of Y-family Sulfolobus solfataricus DNA polymerase Dpo4 in translesion synthesis past bulky N2-alkylguanine adducts (2009), J. Biol. Chem., 284, 3563-3576.
[Zhang 2010b] Zhang, H.; Guengerich, F.P. Effect of N2-guanyl modifications on early steps in catalysis of polymerization by Sulfolobus solfataricus P2 DNA polymerase Dpo4 T239W (2010), J. Mol. Biol., 395, 1007-1018.
[Zhou 2001] Zhou, B.L.; Pata, J.D.; Steitz, T.A. Crystal structure of a DinB lesion bypass DNA polymerase catalytic fragment reveals a classic polymerase catalytic domain (2001), Mol. Cell., 8, 427-437.
[Silvian 2001] Silvian, L.F.; Toth, E.A.; Pham, P.; Goodman, M.F.; Ellenberger, T. Crystal structure of a DinB family error-prone DNA polymerase from Sulfolobus solfataricus (2001), Nat. Struct. Biol., 8, 984-989.
[Pisani 1992] Pisani, F.M.; De Martino, C.; Rossi, M. A DNA polymerase from the archaeon Sulfolobus solfataricus shows sequence similarity to family B DNA polymerases (1992), Nucleic Acids Res., 20, 2711-2716.
[Boudsocq 2001] Boudsocq, F.; Iwai, S.; Hanaoka, F.; Woodgate, R. Sulfolobus solfataricus P2 DNA polymerase IV (Dpo4): an archaeal DinB-like DNA polymerase with lesion-bypass properties akin to eukaryotic poleta (2001), Nucleic Acids Res., 29, 4607-4616.
[DeLucia 2003] DeLucia, A.M.; Grindley, N.D.; Joyce, C.M. An error-prone family Y DNA polymerase (DinB homolog from Sulfolobus solfataricus) uses a steric gate residue for discrimination against ribonucleotides (2003), Nucleic Acids Res., 31, 4129-4137.
[Zhang 2006] Zhang, L.; Rechkoblit, O.; Wang, L.; Patel, D.J.; Shapiro, R.; Broyde, S. Mutagenic nucleotide incorporation and hindered translocation by a food carcinogen C8-dG adduct in Sulfolobus solfataricus P2 DNA polymerase IV (Dpo4): modeling and dynamics studies (2006), Nucleic Acids Res., 34, 3326-3337.
[Wang 2006a] Wang, L.; Broyde, S. A new anti conformation for N-(deoxyguanosin-8-yl)-2-acetylaminofluorene (AAF-dG) allows Watson-Crick pairing in the Sulfolobus solfataricus P2 DNA polymerase IV (Dpo4) (2006), Nucleic Acids Res., 34, 785-795.
[Wang 2006b] Wang, Y.; Arora, K.; Schlick, T. Subtle but variable conformational rearrangements in the replication cycle of Sulfolobus solfataricus P2 DNA polymerase IV (Dpo4) may accommodate lesion bypass (2006), Protein Sci., 15, 135-151.
[Savino 2004] Savino, C.; Federici, L.; Johnson, K.A.; Vallone, B.; Nastopoulos, V.; Rossi, M.; Pisani, F.M.; Tsernoglou, D. Insights into DNA replication: the crystal structure of DNA polymerase B1 from the archaeon Sulfolobus solfataricus (2004), Structure, 12, 2001-2008.
[Nastopoulos 1998] Nastopoulos, V.; Pisani, F.M.; Savino, C.; Federici, L.; Rossi, M.; Tsernoglou, D. Crystallization and preliminary X-ray diffraction studies of DNA polymerase from the thermophilic archaeon Sulfolobus solfataricus (1998), Acta Crystallogr. Sect. D, 54, 1002-1004.
[Maxwell 2012] Maxwell, B.A.; Suo, Z. Kinetic basis for the differing response to an oxidative lesion by a replicative and a lesion bypass DNA polymerase from Sulfolobus solfataricus (2012), Biochemistry, 51, 3485-3496.
[Maxwell 2013] Maxwell, B.A.; Suo, Z. Single-molecule investigation of substrate binding kinetics and protein conformational dynamics of a B-family replicative DNA polymerase (2013), J. Biol. Chem., 288, 11590-11600.
[Pisani 1996] Pisani, F.M.; Manco, G.; Carratore, V.; Rossi, M. Domain organization and DNA-induced conformational changes of an archaeal family B DNA polymerase (1996), Biochemistry, 35, 9158-9166.
[Fiala 2004b] Fiala, K.A.; Suo, Z. Pre-steady-state kinetic studies of the fidelity of Sulfolobus solfataricus P2 DNA polymerase IV (2004), Biochemistry, 43, 2106-2115.
[Zuo 2011] Zuo, Z.; Lin, H.K.; Trakselis, M.A. Strand annealing and terminal transferase activities of a B-family DNA polymerase (2011), Biochemistry, 50, 5379-5390.
[Lin 2012] Lin, H.K.; Chase, S.F.; Laue, T.M.; Jen-Jacobson, L.; Trakselis, M.A. Differential temperature-dependent multimeric assemblies of replication and repair polymerases on DNA increase processivity (2012), Biochemistry, 51, 7367-7382.
[Ketkar 2012] Ketkar, A.; Zafar, M.K.; Banerjee, S.; Marquez, V.E.; Egli, M.; Eoff, R.L. Differential furanose selection in the active sites of archaeal DNA polymerases probed by fixed-conformation nucleotide analogues (2012), Biochemistry, 51, 9234-9244.
[Espinoza-Herrera 2013] Espinoza-Herrera, S.J.; Gaur, V.; Suo, Z.; Carey, P.R. Following DNA chain extension and protein conformational changes in crystals of a Y-Family DNA polymerase via Raman crystallography (2013), Biochemistry, 52, 4881.
[Elie 1988] Elie, C.; Salhi, S.; Rossignol, J.M.; Forterre, P.; De Recondo, A.M. A DNA polymerase from a thermoacidophilic archaebacterium: evolutionary and technological interests (1988), Biochim. Biophys. Acta, 951, 261-267.
[Ma 2010] Ma, D.; Fowler, J.D.; Yuan, C.; Suo, Z. Backbone assignment of the catalytic core of a Y-family DNA polymerase (2010), Biomol. NMR Assign., 4, 207-209.
[Ling 2001] Ling, H.; Boudsocq, F.; Woodgate, R.; Yang, W. Crystal structure of a Y-family DNA polymerase in action: a mechanism for error-prone and lesion-bypass replication (2001), Cell, 107, 91-102.
[Stover 2006] Stover, J.S.; Chowdhury, G.; Zang, H.; Guengerich, F.P.; Rizzo, C.J. Translesion synthesis past the C8- and N2-deoxyguanosine adducts of the dietary mutagen 2-amino-3-methylimidazo[4,5-f]quinoline in the NarI recognition sequence by prokaryotic DNA polymerases (2006), Chem. Res. Toxicol., 19, 1506-1517.
[Christov 2009] Christov, P.P.; Angel, K.C.; Guengerich, F.P.; Rizzo, C.J. Replication past the N5-methyl-formamidopyrimidine lesion of deoxyguanosine by DNA polymerases and an improved procedure for sequence analysis of in vitro bypass products by mass spectrometry (2009), Chem. Res. Toxicol., 22, 1086-1095.
[Gowda 2012] Gowda, A.S.; Krishnegowda, G.; Suo, Z.; Amin, S.; Spratt, T.E. Low fidelity bypass of O(2)-(3-pyridyl)-4-oxobutylthymine, the most persistent bulky adduct produced by the tobacco specific nitrosamine 4-(methylnitrosamino)-1-(3-pyridyl)-1-butanone by model DNA polymerases (2012), Chem. Res. Toxicol., 25, 1195-1202.
[Sherrer 2012a] Sherrer, S.M.; Maxwell, B.A.; Pack, L.R.; Fiala, K.A.; Fowler, J.D.; Zhang, J.; Suo, Z. Identification of an unfolding intermediate for a DNA lesion bypass polymerase (2012), Chem. Res. Toxicol., 25, 1531-1540.
[Lim 2012] Lim, S.; Song, I.; Guengerich, F.P.; Choi, J.Y. Effects of N(2)-alkylguanine, O(6)-alkylguanine, and abasic lesions on DNA binding and bypass synthesis by the euryarchaeal B-family DNA polymerase vent (exo(-)) (2012), Chem. Res. Toxicol., 25, 1699-1707.
[Cho 2013] Cho, S.H.; Guengerich, F.P. Replication past the butadiene diepoxide-derived DNA adduct S-[4-(N(6)-deoxyadenosinyl)-2,3-dihydroxybutyl]glutathione by DNA polymerases (2013), Chem. Res. Toxicol., 26, 1005-1013.
[Shanmugam 2013] Shanmugam, G.; Minko, I.G.; Banerjee, S.; Christov, P.P.; Kozekov, I.D.; Rizzo, C.J.; Lloyd, R.S.; Egli, M.; Stone, M.P. Ring-opening of the gamma-OH-PdG adduct promotes error-free bypass by the Sulfolobus solfataricus DNA polymerase Dpo4 (2013), Chem. Res. Toxicol., 26, 1348-1360.
[Stornetta 2013] Stornetta, A.; Angelov, T.; Guengerich, F.P.; Sturla, S.J. Incorporation of nucleoside probes opposite O6-methylguanine by Sulfolobus solfataricus DNA polymerase Dpo4: importance of hydrogen bonding (2013), Chembiochem, 14, 1634-1639.
[Walsh 2013] Walsh, J.M.; Ippoliti, P.J.; Ronayne, E.A.; Rozners, E.; Beuning, P.J. Discrimination against major groove adducts by Y-family polymerases of the DinB subfamily (2013), DNA Repair, 12, 713-722.
[Wong 2010] Wong, J.H.; Brown, J.A.; Suo, Z.; Blum, P.; Nohmi, T.; Ling, H. Structural insight into dynamic bypass of the major cisplatin-DNA adduct by Y-family polymerase Dpo4 (2010), EMBO J., 29, 2059-2069.
[Shimizu 2003] Shimizu, M.; Gruz, P.; Kamiya, H.; Kim, S.R.; Pisani, F.M.; Masutani, C.; Kanke, Y.; Harashima, H.; Hanaoka, F.; Nohmi, T. Erroneous incorporation of oxidized DNA precursors by Y-family DNA polymerases (2003), EMBO Rep., 4, 269-273.
[Asami 2006] Asami, Y.; Murakami, M.; Shimizu, M.; Pisani, F.M.; Hayata, I.; Nohmi, T. Visualization of the interaction between archaeal DNA polymerase and uracil-containing DNA by atomic force microscopy (2006), Genes Cells, 11, 3-11.
[Wu 2011] Wu, Y.; Wilson, R.C.; Pata, J.D. The Y-family DNA polymerase Dpo4 uses a template slippage mechanism to create single-base deletions (2011), J. Bacteriol., 193, 2630-2636.
[Pisani 1994] Pisani, F.M., Rossi M. Evidence that an archaeal alpha-like DNA polymerase has a modular organization of its associated catalytic activities (1994), J. Biol. Chem., 269, 7887-7992.
[Gruz 2001] Gruz, P.; Pisani, F.M.; Shimizu, M.; Yamada, M.; Hayashi, I.; Morikawa, K.; Nohmi, T. Synthetic activity of Sso DNA polymerase Y1, an archaeal DinB-like DNA polymerase, is stimulated by processivity factors proliferating cell nuclear antigen and replication factor C (2001), J. Biol. Chem., 276, 47394-47401.
[Kokoska 2002] Kokoska, R.J.; Bebenek, K.; Boudsocq, F.; Woodgate, R.; Kunkel, T.A. Low fidelity DNA synthesis by a y family DNA polymerase due to misalignment in the active site (2002), J. Biol. Chem., 277, 19633-19638.
[Potapova 2002] Potapova, O.; Grindley, N.D.; Joyce, C.M. The mutational specificity of the Dbh lesion bypass polymerase and its implications (2002), J. Biol. Chem., 277, 28157-28166.
[Boudsocq 2004] Boudsocq, F.; Kokoska, R.J.; Plosky, B.S.; Vaisman, A.; Ling, H.; Kunkel, T.A.; Yang, W.; Woodgate, R. Investigating the role of the little finger domain of Y-family DNA polymerases in low fidelity synthesis and translesion replication (2004), J. Biol. Chem., 279, 32932-32940.
[Perlow-Poehnelt 2007] Perlow-Poehnelt, R.A.; Likhterov, I.; Wang, L.; Scicchitano, D.A.; Geacintov, N.E.; Broyde, S. Increased flexibility enhances misincorporation: temperature effects on nucleotide incorporation opposite a bulky carcinogen-DNA adduct by a Y-family DNA polymerase (2007), J. Biol. Chem., 282, 1397-1408.
[Fiala 2007a] Fiala, K.A.; Hypes, C.D.; Suo, Z. Mechanism of abasic lesion bypass catalyzed by a Y-family DNA polymerase (2007), J. Biol. Chem., 282, 8188-8198.
[Fiala 2007b] Fiala, K.A.; Suo, Z. Sloppy bypass of an abasic lesion catalyzed by a Y-family DNA polymerase (2007), J. Biol. Chem., 282, 8199-8206.
[Beckman 2008] Beckman, J.W.; Wang, Q.; Guengerich, F.P. Kinetic analysis of correct nucleotide insertion by a Y-family DNA polymerase reveals conformational changes both prior to and following phosphodiester bond formation as detected by tryptophan fluorescence (2008), J. Biol. Chem., 283, 36711-36723.
[Sherrer 2009] Sherrer, S.M.; Brown, J.A.; Pack, L.R.; Jasti, V.P.; Fowler, J.D.; Basu, A.K.; Suo, Z. Mechanistic studies of the bypass of a bulky single-base lesion catalyzed by a Y-family DNA polymerase (2009), J. Biol. Chem., 284, 6379-6388.
[Choi 2011] Choi, J.Y.; Eoff, R.L.; Pence, M.G.; Wang, J.; Martin, M.V.; Kim, E.J.; Folkmann, L.M.; Guengerich, F.P. Roles of the four DNA polymerases of the crenarchaeon Sulfolobus solfataricus and accessory proteins in DNA replication (2011), J. Biol. Chem., 286, 31180-31193.
[Fiala 2007c] Fiala, K.A.; Brown, J.A.; Ling, H.; Kshetry, A.K.; Zhang, J.; Taylor, J.S.; Yang, W.; Suo, Z. Mechanism of template-independent nucleotide incorporation catalyzed by a template-dependent DNA polymerase (2007), J. Mol. Biol., 365, 590-602.
[Zhang 2009f] Zhang, H.; Bren, U.; Kozekov, I.D.; Rizzo, C.J.; Stec, D.F.; Guengerich, F.P. Steric and electrostatic effects at the C2 atom substituent influence replication and miscoding of the DNA deamination product deoxyxanthosine and analogs by DNA polymerases (2009), J. Mol. Biol., 392, 251-269.
[Kirouac 2011] Kirouac, K.N.; Suo, Z.; Ling, H. Structural mechanism of ribonucleotide discrimination by a Y-family DNA polymerase (2011), J. Mol. Biol., 407, 382-390.
[Bauer 2013] Bauer, R.J.; Wolff, I.D.; Zuo, X.; Lin, H.K.; Trakselis, M.A. Assembly and distributive action of an archaeal DNA polymerase holoenzyme (2013), J. Mol. Biol., 425, 4820-4836.
[Xing 2008] Xing, G.; Kirouac, K.; Shin, Y.J.; Bell, S.D.; Ling, H. Structural insight into recruitment of translesion DNA polymerase Dpo4 to sliding clamp PCNA (2008), Mol. Microbiol., 71, 678-691.
[Sherrer 2012b] Sherrer, S.M.; Taggart, D.J.; Pack, L.R.; Malik, C.K.; Basu, A.K.; Suo, Z. Quantitative analysis of the mutagenic potential of 1-aminopyrene-DNA adduct bypass catalyzed by Y-family DNA polymerases (2012), Mutat. Res., 737, 25-33.
[Trincao 2004] Trincao, J.; Johnson, R.E.; Wolfle, W.T.; Escalante, C.R.; Prakash, S.; Prakash, L.; Aggarwal, A.K. Dpo4 is hindered in extending a G.T mismatch by a reverse wobble (2004), Nat. Struct. Mol. Biol., 11, 457-462.
[Valenti 2009] Valenti, A.; Perugino, G.; Nohmi, T.; Rossi, M.; Ciaramella, M. Inhibition of translesion DNA polymerase by archaeal reverse gyrase (2009), Nucleic Acids Res., 37, 4287-4295.
[Mikheikin 2009] Mikheikin, A.L.; Lin, H.K.; Mehta, P.; Jen-Jacobson, L.; Trakselis, M.A. A trimeric DNA polymerase complex increases the native replication processivity (2009), Nucleic Acids Res., 37, 7194-7205.
[Brenlla 2014] Brenlla, A.; Markiewicz, R.P.; Rueda, D.; Romano, L.J. Nucleotide selection by the Y-family DNA polymerase Dpo4 involves template translocation and misalignment (2014), Nucleic Acids Res., 42, 2555-2563.
[Lu 2010] Lu, H.; Krueger, A.T.; Gao, J.; Liu, H.; Kool, E.T. Toward a designed genetic system with biochemical function: polymerase synthesis of single and multiple size-expanded DNA base pairs (2010), Org. Biomol. Chem., 8, 2704-2710.
[Xu 2009] Xu, C.; Maxwell, B.A.; Brown, J.A.; Zhang, L.; Suo, Z. Global conformational dynamics of a Y-family DNA polymerase during catalysis (2009), PLoS Biol., 7, e1000225.
[Johnson 2005] Johnson, R.E.; Prakash, L.; Prakash, S. Distinct mechanisms of cis-syn thymine dimer bypass by Dpo4 and DNA polymerase eta (2005), Proc. Natl. Acad. Sci. USA, 102, 12359-1236.
[Zhang 2009g] Zhang, L.; Zhang, L.; Liu, Y.; Yang, S.; Gao, C.; Gong, H.; Feng, Y.; He, Z.G. Archaeal eukaryote-like Orc1/Cdc6 initiators physically interact with DNA polymerase B1 and regulate its functions (2009), Proc. Natl. Acad. Sci. USA, 106, 7792-7797.
[Xing 2014] Xing, X.; Zhang, L.; Guo, L.; She, Q.; Huang, L. Sulfolobus replication factor C stimulates the activity of DNA polymerase B1 (2014), J. Bacteriol., 196, 2367-2375.
[Xu 2015] Xu, W.; Ouellette, A.M.; Wawrzak, Z.; Shriver, S.; Anderson, S.M.; Zhao, L. Kinetic and structural mechanisms of (5'S)-8,5'-cyclo-2'-deoxyguanosine-induced DNA replication stalling (2015), Biochemistry, 54, 639-651.
[Sholder 2014] Sholder, G.; Loechler, E.L. A method to accurately quantitate intensities of (32)P-DNA bands when multiple bands appear in a single lane of a gel is used to study dNTP insertion opposite a benzo[a]pyrene-dG adduct by Sulfolobus DNA polymerases Dpo4 and Dbh (2014), DNA Repair, 25, 97-103.
[Raper 2016] Raper, A.T.; Suo, Z. Investigation of intradomain motions of a Y-family DNA polymerase during substrate binding and catalysis (2016), Biochemistry, 55, 5832-5844 .
[An 2020] An, J.; Choi, J.; Hwang, D.; Park, J.; Pemble, C.W.; Duong, T.H.M.; Kim, K.R.; Ahn, H.; Chung, H.S.; Ahn, D.R. The crystal structure of a natural DNA polymerase complexed with mirror DNA (2020), Chem. Commun. (Camb.), 56, 2186-2189 .